Pathway figure: Indirect regulatory mechanisms of MDR-1/P-gp by miRNAs
Paper: MicroRNA: a prognostic biomarker and a possible druggable target for circumventing multidrug resistance in cancer chemotherapy. Kenneth KW To. J Biomed Sci. 2013;20(1):99-99. PMC3878201, F2
Automatic matches of the figure's words to Mus musculus gene names (unchecked): Imp1, Hipk2, Hif1a, Mecp2

Caption: Indirect regulatory mechanisms of MDR-1/P-gp by miRNAs. (a) let-7 g downregulation is commonly observed in various cancers. It is known to target the RNA binding protein, IMP-1, which stabilizes MDR-1 mRNA. Therefore, let-7 g loss in resistant cells allows overexpression of IMP-1 and stability of MDR-1/P-gp to mediate drug resistance []. (b) Homeodomain-interacting protein kinase-2 (HIPK2) is a known target of miR-27a. HIPK2 has also been reported to inhibit HIF-1α. Increased expression of miR-27a in resistant cells leads to downregulation of HIPK2, which indirectly allows HIF-1α-mediated stimulation of MDR-1/P-gp and chemoresistance []. (c) A hypothetical miRNAs-DNA methylation machinery-MDR-1 promoter methylation pathway. Increased expression of these miRNAs in resistant cells represses various DNA methylation mediators, thereby facilitating MDR-1 promoter demethylation and increasing P-gp efflux activity to mediate chemoresistance.
